Inositol phosphate metabolism in Haemonchus contortus
Subsystem of Haecon_GEMv05, a genome-scale metabolic model of Haemonchus contortus. It holds 71 reactions and 37 genes.

1. 1D-myo-inositol 4-phosphate phosphohydrolase, EC 3.1.3.25
   1D-myo-inositol-4-phosphate + H2O => inositol + Pi  (cytosol)
   Genes: V3C99_004985 or V3C99_006129

2. myo-Inositol:oxygen oxidoreductase, EC 1.13.99.1
   inositol + O2 => glucuronate + H+ + H2O  (cytosol)
   Genes: V3C99_006763
   Evidence: PMID 15504367, 2226462, 6822903

3. ATP:1D-myo-inositol-1,3,4,6-tetrakisphosphate 5-phosphotransferase, EC 2.7.1.140
   1D-myo-inositol-1,3,4,6-tetrakisphosphate + ATP => 1D-myo-inositol-1,3,4,5,6-pentakisphosphate + ADP + H+  (cytosol)
   Genes: V3C99_008794

4. MAR10067
   1D-myo-inositol-1,3,4,5,6-pentakisphosphate + H2O => 1D-myo-inositol-1,4,5,6-tetrakisphosphate + Pi  (cytosol)
   Genes: V3C99_008794

5. ATP:1D-myo-inositol-1,4,5,6-tetrakisphosphate 3-phosphotransferase, EC 2.7.1.151
   1D-myo-inositol-1,4,5,6-tetrakisphosphate + ATP => 1D-myo-inositol-1,3,4,5,6-pentakisphosphate + ADP + H+  (cytosol)
   Genes: V3C99_008794

6. MAR10068
   1D-myo-inositol-1,4,5,6-tetrakisphosphate + H2O => D-myo-inositol-1,4,5-trisphosphate + Pi  (cytosol)

7. D-myo-Inositol-1,4,5-trisphosphate 5-phosphohydrolase, EC 3.1.3.56
   D-myo-inositol-1,4,5-trisphosphate + H2O => 1D-myo-inositol-1,4-bisphosphate + Pi  (cytosol)
   Genes: V3C99_007160

8. MAR08806
   1D-myo-inositol-1,4-bisphosphate + H2O => inositol-1-phosphate + Pi  (cytosol)

9. MAR04308, EC 5.5.1.4
   inositol-1-phosphate => glucose-6-phosphate  (cytosol)
   Genes: V3C99_013240
   Evidence: PMID 12941308

10. 1D-myo-inositol-3-phosphate lyase (isomerizing), EC 5.5.1.4
   glucose-6-phosphate => 1D-myo-inositol-3-phosphate  (cytosol)
   Genes: V3C99_013240

11. 1D-myo-inositol 3-phosphate phosphohydrolase, EC 3.1.3.25
   1D-myo-inositol-3-phosphate + H2O => inositol + Pi  (cytosol)
   Genes: V3C99_004985 or V3C99_006129

12. 1D-myo-inositol 1-phosphate phosphohydrolase, EC 3.1.3.25
   H2O + inositol-1-phosphate => inositol + Pi  (cytosol)
   Genes: V3C99_004985 or V3C99_006129
   Evidence: PMID 1319157, 2829849, 2906139, 2999094

13. ATP:1D-myo-inositol-1,4,5-trisphosphate 3-phosphotransferase, EC 2.7.1.127
   ATP + D-myo-inositol-1,4,5-trisphosphate => 1D-myo-inositol-1,3,4,5-tetrakisphosphate + ADP + H+  (cytosol)
   Genes: V3C99_005794

14. D-myo-Inositol 1,3,4,5-tetrakisphosphate 5-phosphohydrolase, EC 3.1.3.56, 3.1.3.86
   1D-myo-inositol-1,3,4,5-tetrakisphosphate + H2O => 1D-myo-inositol-1,3,4-trisphosphate + Pi  (cytosol)
   Genes: V3C99_007160

15. MAR08801
   1D-myo-inositol-1,3,4-trisphosphate + H2O => inositol-1,3-bisphosphate + Pi  (cytosol)

16. ATP:1D-myo-inositol-1,4,5-trisphosphate 6-phosphotransferase, EC 2.7.1.151
   ATP + D-myo-inositol-1,4,5-trisphosphate => 1D-myo-inositol-1,4,5,6-tetrakisphosphate + ADP + H+  (cytosol)
   Genes: V3C99_008794

17. D-myo-Inositol-3,4-bisphosphate 4-phosphohydrolase, EC 3.1.3.66
   1D-myo-inositol-3,4-bisphosphate + H2O => 1D-myo-inositol-3-phosphate + Pi  (cytosol)
   Genes: V3C99_001382

18. MAR06580, EC 2.7.1.68
   ATP + PI pool => 1-phosphatidyl-1D-myo-inositol-5-phosphate + ADP + H+  (Golgi apparatus)
   Genes: V3C99_004077
   Evidence: PMID 9211928, 10231032, 11493657, 10358929

19. MAR06588, EC 2.7.1.137
   1-phosphatidyl-1D-myo-inositol-5-phosphate + ATP => 1-phosphatidyl-myo-inositol-3,5-bisphosphate + ADP + H+  (Golgi apparatus)
   Genes: V3C99_005775
   Evidence: PMID 9211928, 9043658, 11493657, 10358929

20. MAR06581, EC 2.7.1.68
   ATP + PI pool => 1-phosphatidyl-1D-myo-inositol-5-phosphate + ADP + H+  (endoplasmic reticulum)
   Genes: V3C99_004077
   Evidence: PMID 9211928, 10231032, 11493657, 10358929

21. MAR06589, EC 2.7.1.137
   1-phosphatidyl-1D-myo-inositol-5-phosphate + ATP => 1-phosphatidyl-myo-inositol-3,5-bisphosphate + ADP + H+  (endoplasmic reticulum)
   Genes: V3C99_005775
   Evidence: PMID 9211928, 9043658, 11493657, 10358929

22. MAR08825, EC 2.7.1.154
   1-phosphatidyl-1D-myo-inositol-5-phosphate + ATP => ADP + H+ + phosphatidylinositol-3,5-bisphosphate  (endoplasmic reticulum)
   Genes: V3C99_017290

23. 5-Diphosphoinositol pentakisphosphate diphosphohydrolase, EC 2.7.4.21
   5-pp-inspP5 + H2O => H+ + myo-inositol-hexakisphosphate + Pi  (nucleus)
   Genes: V3C99_003243 or V3C99_004172

24. ATP:1D-myo-inositol-1,3,4,6-tetrakisphosphate 5-phosphotransferase, EC 2.7.1.151
   1D-myo-inositol-1,3,4,6-tetrakisphosphate + ATP => 1D-myo-inositol-1,3,4,5,6-pentakisphosphate + ADP + H+  (nucleus)
   Genes: V3C99_008794

25. ATP:1-phosphatidyl-1D-myo-inositol 3-phosphotransferase, EC 2.7.1.154
   ATP + PI pool => 1-phosphatidyl-1D-myo-inositol-3-phosphate + ADP + H+  (endoplasmic reticulum)
   Genes: V3C99_017290

26. MAR08836, EC 2.7.4.21
   1D-myo-inositol-bisdiphosphate-tetrakisphosphate + 2 H2O => 1D-myo-inositol-1,3,4,5,6-pentakisphosphate + H+ + Pi + PPi  (nucleus)
   Genes: V3C99_003243 or V3C99_004172

27. Phosphatidylinositol 4-Phosphate 3-Kinase, Endoplasmic Reticulum, EC 2.7.1.68
   ATP + 1-phosphatidyl-1D-myo-inositol-4-phosphate => ADP + H+ + 1-phosphatidyl-1D-myo-inositol-3,4-bisphosphate  (endoplasmic reticulum)
   Genes: V3C99_017290
   Evidence: PMID 9830063

28. MAR00663, EC 3.1.4.11
   H2O + PI pool => 1,2-diacylglycerol-LD-PI pool + H+ + inositol-1-phosphate  (cytosol)
   Genes: V3C99_008632 or V3C99_009501 or V3C99_012318 or V3C99_014060
   Evidence: PMID 11509606, 7356635

29. ATP:1-phosphatidyl-1D-myo-inositol 3-phosphotransferase, EC 2.7.1.137
   ATP + PI pool => 1-phosphatidyl-1D-myo-inositol-3-phosphate + ADP + H+  (cytosol)
   Genes: V3C99_005775

30. 1-Phosphatidyl-1D-myo-inositol 3-phosphate 3-phosphohydrolase, EC 3.1.3.64
   1-phosphatidyl-1D-myo-inositol-3-phosphate + H2O => PI pool + Pi  (cytosol)
   Genes: V3C99_004950
   Evidence: PMID 7556092

31. ATP:1-Phosphatidyl-1D-myo-inositol 4-phosphotransferase, EC 2.7.1.67
   ATP + PI pool => 1-phosphatidyl-1D-myo-inositol-4-phosphate + ADP + H+  (cytosol)
   Genes: V3C99_000358 or V3C99_017569
   Evidence: PMID 7556092

32. ATP:1-Phosphatidyl-1D-myo-inositol 4-phosphotransferase, EC 3.1.3.-
   1-phosphatidyl-1D-myo-inositol-4-phosphate + H2O => PI pool + Pi  (cytosol)
   Genes: V3C99_003379 or V3C99_003965 or V3C99_004532 or V3C99_005618 or V3C99_005619 or V3C99_007982 or V3C99_008742 or V3C99_010184 or V3C99_016689 or V3C99_018905
   Evidence: PMID 7556092

33. MAR06579, EC 2.7.1.68
   ATP + PI pool => 1-phosphatidyl-1D-myo-inositol-5-phosphate + ADP + H+  (cytosol)
   Genes: V3C99_004077
   Evidence: PMID 9211928, 10231032, 11493657, 10358929

34. ATP:1-phosphatidyl-1D-myo-inositol-5-phosphate 4-phosphotransferase, EC 2.7.1.149
   1-phosphatidyl-1D-myo-inositol-5-phosphate + ATP => ADP + H+ + phosphatidylinositol-4,5-bisphosphate  (cytosol)
   Genes: V3C99_001129
   Evidence: PMID 9356448, 7567999, 11756679, 9295334, 7556092

35. 1-phosphatidyl-1D-myo-inositol-4,5-bisphosphate 4-phosphohydrolase, EC 3.1.3.78
   H2O + phosphatidylinositol-4,5-bisphosphate => 1-phosphatidyl-1D-myo-inositol-5-phosphate + Pi  (cytosol)
   Genes: V3C99_001429

36. MAR06587, EC 2.7.1.137
   1-phosphatidyl-1D-myo-inositol-5-phosphate + ATP => 1-phosphatidyl-myo-inositol-3,5-bisphosphate + ADP + H+  (cytosol)
   Genes: V3C99_005775
   Evidence: PMID 9211928, 9043658, 11493657, 10358929

37. MAR06545, EC 3.1.3.-
   1-phosphatidyl-myo-inositol-3,5-bisphosphate + H2O => 1-phosphatidyl-1D-myo-inositol-3-phosphate + Pi  (cytosol)
   Genes: V3C99_003379 or V3C99_003965 or V3C99_004532 or V3C99_005618 or V3C99_005619 or V3C99_007982 or V3C99_008742 or V3C99_010184 or V3C99_016689 or V3C99_018905

38. ATP:1-phosphatidyl-1D-myo-inositol-3-phosphate 5-phosphotransferase, EC 2.7.1.150
   1-phosphatidyl-1D-myo-inositol-3-phosphate + ATP => 1-phosphatidyl-myo-inositol-3,5-bisphosphate + ADP + H+  (cytosol)
   Genes: V3C99_004185
   Evidence: PMID 9211928, 10231032, 11493657, 10358929

39. MAR08813, EC 2.7.1.68
   1-phosphatidyl-1D-myo-inositol-3-phosphate + ATP => 1-phosphatidyl-1D-myo-inositol-3,4-bisphosphate + ADP + H+  (cytosol)
   Genes: V3C99_004077

40. 1-phosphatidyl-1D-myo-inositol-3,4-bisphosphate 4-phosphohydrolase, EC 3.1.3.66
   1-phosphatidyl-1D-myo-inositol-3,4-bisphosphate + H2O => 1-phosphatidyl-1D-myo-inositol-3-phosphate + Pi  (cytosol)
   Genes: V3C99_001382

41. MAR08815, EC 2.7.1.68
   1-phosphatidyl-1D-myo-inositol-3-phosphate + ATP => ADP + H+ + phosphatidylinositol-3,5-bisphosphate  (cytosol)
   Genes: V3C99_004077

42. MAR06591, EC 3.1.3.-
   H2O + phosphatidylinositol-3,5-bisphosphate => 1-phosphatidyl-1D-myo-inositol-5-phosphate + Pi  (cytosol)
   Genes: V3C99_003379 or V3C99_003965 or V3C99_004532 or V3C99_005618 or V3C99_005619 or V3C99_007982 or V3C99_008742 or V3C99_010184 or V3C99_016689 or V3C99_018905
   Evidence: PMID 7556092

43. MAR08824, EC 2.7.1.137
   1-phosphatidyl-1D-myo-inositol-5-phosphate + ATP => ADP + H+ + phosphatidylinositol-3,5-bisphosphate  (cytosol)
   Genes: V3C99_005775

44. MAR06595, EC 2.7.1.68
   ATP + phosphatidylinositol-3,5-bisphosphate => ADP + H+ + phosphatidylinositol-3,4,5-trisphosphate  (cytosol)
   Genes: V3C99_004077
   Evidence: PMID 9211928, 10231032, 11493657, 10358929

45. 1-phosphatidyl-1D-myo-inositol-3,4,5-trisphosphate 5-phosphohydrolase, EC 3.1.3.-
   H2O + phosphatidylinositol-3,4,5-trisphosphate => 1-phosphatidyl-1D-myo-inositol-3,4-bisphosphate + Pi  (cytosol)
   Genes: V3C99_003379 or V3C99_003965 or V3C99_004532 or V3C99_005618 or V3C99_005619 or V3C99_007982 or V3C99_008742 or V3C99_010184 or V3C99_016689 or V3C99_018905
   Evidence: PMID 7556092

46. MAR06592, EC 2.7.1.68
   1-phosphatidyl-1D-myo-inositol-3,4-bisphosphate + ATP => ADP + H+ + phosphatidylinositol-3,4,5-trisphosphate  (cytosol)
   Genes: V3C99_004077
   Evidence: PMID 9211928, 10231032, 11493657, 10358929

47. ATP:1-phosphatidyl-1D-myo-inositol-4,5-bisphosphate 3-phosphotransferase, EC 2.7.1.153
   ATP + phosphatidylinositol-4,5-bisphosphate => ADP + H+ + phosphatidylinositol-3,4,5-trisphosphate  (cytosol)
   Genes: ((V3C99_013666 or V3C99_013677) and V3C99_004686) or V3C99_004686

48. 1-Phosphatidyl-1D-myo-inositol-4,5-bisphosphate inositoltrisphosphohydrolase, EC 3.1.4.11
   H2O + phosphatidylinositol-4,5-bisphosphate => 1,2-diacylglycerol-LD-PI pool + D-myo-inositol-1,4,5-trisphosphate + H+  (cytosol)
   Genes: V3C99_008632 or V3C99_009501 or V3C99_012318 or V3C99_014060

49. ATP:1-phosphatidyl-1D-myo-inositol-4-phosphate 3-phosphotransferase, EC 2.7.1.154
   1-phosphatidyl-1D-myo-inositol-4-phosphate + ATP => 1-phosphatidyl-1D-myo-inositol-3,4-bisphosphate + ADP + H+  (cytosol)
   Genes: V3C99_017290

50. ATP:1-phosphatidyl-1D-myo-inositol-4-phosphate 5-phosphotransferase, EC 2.7.1.68
   1-phosphatidyl-1D-myo-inositol-4-phosphate + ATP => ADP + H+ + phosphatidylinositol-4,5-bisphosphate  (cytosol)
   Genes: V3C99_004077

51. MAR08822, EC 3.1.4.11
   1-phosphatidyl-1D-myo-inositol-4-phosphate + H2O => 1,2-diacylglycerol-LD-PI pool + 1D-myo-inositol-1,4-bisphosphate + H+  (cytosol)
   Genes: V3C99_008632 or V3C99_009501 or V3C99_012318 or V3C99_014060

52. ATP:1D-myo-inositol-hexakisphosphate 5-phosphotransferase, EC 2.7.4.21
   ATP + myo-inositol-hexakisphosphate => 5-pp-inspP5 + ADP  (cytosol)
   Genes: V3C99_003243 or V3C99_004172

53. 5-Diphosphoinositol pentakisphosphate diphosphohydrolase, EC 3.6.1.52
   5-pp-inspP5 + H2O => H+ + myo-inositol-hexakisphosphate + Pi  (cytosol)
   Genes: V3C99_005914

54. ATP:1D-myo-inositol-5-diphosphate-pentakisphosphate phosphotransferase, EC 2.7.4.24
   5-pp-inspP5 + ATP => 1D-myo-inositol-bisdiphosphate-tetrakisphosphate + ADP  (cytosol)
   Genes: V3C99_003243

55. MAR08835, EC 2.7.4.21
   1D-myo-inositol-bisdiphosphate-tetrakisphosphate + 2 H2O => 1D-myo-inositol-1,3,4,5,6-pentakisphosphate + H+ + Pi + PPi  (cytosol)
   Genes: V3C99_003243 or V3C99_004172

56. MAR08799, EC 2.7.1.151
   1D-myo-inositol-1,3,4,5-tetrakisphosphate + ATP => 1D-myo-inositol-1,3,4,5,6-pentakisphosphate + ADP + H+  (nucleus)
   Genes: V3C99_008794

57. ATP:1D-myo-inositol-1,4,5,6-tetrakisphosphate 3-phosphotransferase, EC 2.7.1.151
   1D-myo-inositol-1,4,5,6-tetrakisphosphate + ATP => 1D-myo-inositol-1,3,4,5,6-pentakisphosphate + ADP + H+  (nucleus)
   Genes: V3C99_008794

58. ATP:1D-myo-inositol-1,4,5-trisphosphate 6-phosphotransferase, EC 2.7.1.151
   ATP + D-myo-inositol-1,4,5-trisphosphate => 1D-myo-inositol-1,4,5,6-tetrakisphosphate + ADP + H+  (nucleus)
   Genes: V3C99_008794

59. ATP:1D-myo-inositol-1,4,5-trisphosphate 3-phosphotransferase, EC 2.7.1.151
   ATP + D-myo-inositol-1,4,5-trisphosphate => 1D-myo-inositol-1,3,4,5-tetrakisphosphate + ADP + H+  (nucleus)
   Genes: V3C99_008794

60. 1-phosphatidyl-1D-myo-inositol-3,4-bisphosphate 4-phosphohydrolase
   1-phosphatidyl-1D-myo-inositol-3,4-bisphosphate + H2O => 1-phosphatidyl-1D-myo-inositol-3-phosphate + Pi  (nucleus)
   Genes: V3C99_001382

61. MAR08814
   1-phosphatidyl-1D-myo-inositol-3-phosphate + ATP => 1-phosphatidyl-1D-myo-inositol-3,4-bisphosphate + ADP + H+  (nucleus)
   Genes: V3C99_004077

62. MAR08811
   1-phosphatidyl-1D-myo-inositol-3,4-bisphosphate + ATP => ADP + H+ + phosphatidylinositol-3,4,5-trisphosphate  (nucleus)
   Genes: V3C99_004077

63. ATP:1-phosphatidyl-1D-myo-inositol-4,5-bisphosphate 3-phosphotransferase
   ATP + phosphatidylinositol-4,5-bisphosphate => ADP + H+ + phosphatidylinositol-3,4,5-trisphosphate  (nucleus)
   Genes: V3C99_013666 or V3C99_013677

64. 1-Phosphatidyl-1D-myo-inositol-4,5-bisphosphate inositoltrisphosphohydrolase, EC 3.1.4.11
   H2O + phosphatidylinositol-4,5-bisphosphate => D-myo-inositol-1,4,5-trisphosphate + H+ + 1,2-diacylglycerol-LD-PI pool  (nucleus)
   Genes: V3C99_008632 or V3C99_012318 or V3C99_014060

65. ATP:1-phosphatidyl-1D-myo-inositol-4-phosphate 3-phosphotransferase
   1-phosphatidyl-1D-myo-inositol-4-phosphate + ATP => 1-phosphatidyl-1D-myo-inositol-3,4-bisphosphate + ADP + H+  (nucleus)
   Genes: V3C99_017290

66. ATP:1-Phosphatidyl-1D-myo-inositol 4-phosphotransferase
   1-phosphatidyl-1D-myo-inositol-4-phosphate + H2O => PI pool + Pi  (nucleus)

67. ATP:1-phosphatidyl-1D-myo-inositol 3-phosphotransferase
   ATP + PI pool => 1-phosphatidyl-1D-myo-inositol-3-phosphate + ADP + H+  (nucleus)
   Genes: V3C99_005775

68. ATP:1-Phosphatidyl-1D-myo-inositol 4-phosphotransferase
   ATP + PI pool => 1-phosphatidyl-1D-myo-inositol-4-phosphate + ADP + H+  (nucleus)
   Genes: V3C99_000358 or V3C99_017569

69. ATP:1-phosphatidyl-1D-myo-inositol-4-phosphate 5-phosphotransferase
   1-phosphatidyl-1D-myo-inositol-4-phosphate + ATP => ADP + H+ + phosphatidylinositol-4,5-bisphosphate  (nucleus)
   Genes: V3C99_004077

70. MAR08831
   ATP + PI pool => 1-phosphatidyl-1D-myo-inositol-5-phosphate + ADP + H+  (nucleus)
   Genes: V3C99_004077

71. ATP:1-phosphatidyl-1D-myo-inositol-5-phosphate 4-phosphotransferase
   1-phosphatidyl-1D-myo-inositol-5-phosphate + ATP => ADP + H+ + phosphatidylinositol-4,5-bisphosphate  (nucleus)
   Genes: V3C99_001129

Genes: V3C99_008632, V3C99_009501, V3C99_012318, V3C99_014060, V3C99_013240, V3C99_006763, V3C99_004985, V3C99_006129, V3C99_005775, V3C99_004950, V3C99_004185, V3C99_003379, V3C99_003965, V3C99_004532, V3C99_005618, V3C99_005619, V3C99_007982, V3C99_008742, V3C99_010184, V3C99_016689, V3C99_018905, V3C99_000358, V3C99_017569, V3C99_017290, V3C99_001382, V3C99_004077, V3C99_001429, V3C99_001129, V3C99_013666, V3C99_013677, V3C99_004686, V3C99_007160, V3C99_005794, V3C99_008794, V3C99_003243, V3C99_004172, V3C99_005914